L-threonine biosynthesis in Serratia proteamaculans (strain 568)

Class: Amino-acid biosynthesis

Sub-pathway: L-threonine from L-aspartate
Step 4 of 5: Homoserine kinase, gene thrB (Spro_0684), UniProt A8G9K0, EC 2.7.1.39
  L-homoserine + ATP = O-phospho-L-homoserine + ADP + H(+) [RHEA:13985]
  Location: Cytoplasm
  Function: Catalyzes the ATP-dependent phosphorylation of L-homoserine to L-homoserine phosphate.
  Evidence for the pathway: by sequence model
